A compound

[Properties]
* Formula: C10H14O3
* Exact mass: 182.0943
* Mol weight: 182.22

Name of this compound: 2-Oxo-Delta3-4,5,5-trimethylcyclopentenylacetate
KEGG compound C07159
Also called: 2-Oxo-Delta3-4,5,5-trimethylcyclopentenylacetic acid

[Cross-references]
* CAS: 1130-49-0
* PubChem: 9368
* NIKKAJI: J2.764.939D
